Organism: Bacteroides vulgatus ATCC 8482
Source: RegPrecise 3
Regulator type: Transcription factor
Regulation mode: activator (repressor)
Size: 5 genes in 1 operons
Method: comparative genomics reconstruction; positions are relative to the first gene's start codon

Regulated operons:
Operon BVU_0840-susC_Ara-6-susC_Ara-6-BVU_0843-abnX
  Site: TGCAAGATTT-(12)-TGCAAGATTT at -133 (score 9.8)
  BVU_0840: Conserved hypothetical protein, presumably involved in arabinogalactan utilization
  susC_Ara-6 (BVU_0841): TonB-dependent outer membrane transporter of arabinan oligosaccharides
  susC_Ara-6 (BVU_0842): Outer membrane polysaccharide binding protein for arabinan oligosaccharides
  BVU_0843: Predicted endo-beta-1,6-galactanase
  abnX (BVU_0844): Putabtive arabinosidase, GH30 family

Regulon: HTCS_Ara-2 regulon
Biological process: Arabinan utilization
Effector: Pectic galactan
Regulator family: [Other]
Regulator locus tag: BVU_0839
Regulog: HTCS_Ara-2 - Bacteroidaceae
